IMP biosynthesis via de novo pathway in Enterobacter sp. (strain 638)

Class: Purine metabolism

Sub-pathway: 5-amino-1-(5-phospho-D-ribosyl)imidazole from N(2)-formyl-N(1)-(5-phospho-D-ribosyl)glycinamide
Step 2 of 2: Phosphoribosylformylglycinamidine cyclo-ligase, gene purM (Ent638_2988), UniProt A4WD72, EC 6.3.3.1
  2-formamido-N(1)-(5-O-phospho-beta-D-ribosyl)acetamidine + ATP = 5-amino-1-(5-phospho-beta-D-ribosyl)imidazole + ADP + phosphate + H(+) [RHEA:23032]
  Location: Cytoplasm
  Evidence for the pathway: by sequence model

Sub-pathway: 5-amino-1-(5-phospho-D-ribosyl)imidazole-4-carboxamide from 5-amino-1-(5-phospho-D-ribosyl)imidazole-4-carboxylate
Step 1 of 2: Phosphoribosylaminoimidazole-succinocarboxamide synthase, gene purC (Ent638_2972), UniProt A4WD56, EC 6.3.2.6
  5-amino-1-(5-phospho-D-ribosyl)imidazole-4-carboxylate + L-aspartate + ATP = (2S)-2-[5-amino-1-(5-phospho-beta-D-ribosyl)imidazole-4-carboxamido]succinate + ADP + phosphate + 2 H(+) [RHEA:22628]
  Evidence for the pathway: by sequence model
